A drug

[Properties]
* Formula: C12H17N3O3S. CH4SO3
* Exact mass: 379.0872
* Mol weight: 379.46

[Efficacy]
* Cardioprotectant, Na+/H+ antiport inhibitor

[Targets]
* SLC9A1 (NHE1)

[Pathways of the targets]
* Cardiac muscle contraction (hsa04260)
* Adrenergic signaling in cardiomyocytes (hsa04261)

Name of this drug: Cariporide mesylate (USAN)
KEGG drug D03406

[Classification]
* Target-based classification of drugs > Transporters > Solute carrier family > SLC9 > SLC9A1 (NHE1)

[Comment]
* Reduction of death and nonfatal myocardial infarction in patients undergoing

[Cross-references]
* CAS: 159138-81-5
* PubChem: 17397546
* LigandBox: D03406
* NIKKAJI: J816.827J
